NDUFS2: innate immunity interactions
Curated in InnateDB. Organism: Homo sapiens.

- ADRB2 physically associates with NDUFS2 (physical association). coimmunoprecipitation, epithelial cell, embryonic kidney cell line, PMID 23798571